# NOL10
Organism: Homo sapiens
Identifier: Q9BSC4
Protein name: Nucleolar protein 10

Regulation collected from pathway and interaction resources:
MYC (Myc proto-oncogene protein) activates NOL10 [SPIKE; PMID 17093053]
AR (Androgen receptor) regulates transcription of NOL10 [HTRIdb; PMID 20610535]
FOXP3 (Forkhead box protein P3) regulates transcription of NOL10 [HTRIdb; PMID 20554955]

Intercellular roles and location: intracellular